# Lysine regulon

Organism: Bacillus licheniformis DSM 13
Source: RegPrecise 3
Regulator type: RNA regulatory element
Size: 2 genes in 2 operons
Method: comparative genomics reconstruction; positions are relative to the first gene's start codon

Regulated operons:
- yvsH. Element: TTAGTGAGGTAGAGG... at -292 (score 138.3). Genes: yvsH (BLi03522): Putative lysine permease.
- lysC. Element: TGGTGAAGATAGAGG... at -330 (score 136.2). Genes: lysC (BLi02996): Aspartokinase (EC 2.7.2.4).

Biological process: Lysine biosynthesis
Effector: Lysine
Regulator family: RF00168
Regulog: Lysine - Bacillales
